MAT2B: pathway-derived functional interactions
Reactome functional interaction network. Organism: Homo sapiens.

- MAT2B is acted on by [expression control] SP1, SP3.
- MAT2B is functionally linked, without direction, to [same complex] MAT2A.